Reaction: 3-Prime-Nucleoside-Monophosphates = H2O
Not balanced or not checked.
Compounds:
- 3-Prime-Nucleoside-Monophosphates (MNXM744339; seedM:cpd37014), C5H7O6P*2, charge -2, SMILES [*][C@@H]1[C@H](OP(=O)([O-])[O-])[C@@H](CO)O[C@H]1[*]
- H2O (WATER; mnx:WATER), H2O, charge 0, SMILES [H]O[H]

The same reaction in each source database:
- ModelSEED: H2O = 3-Prime-Nucleoside-Monophosphates

Names: spleen exonuclease
EC numbers: 3.1.16.1 (spleen exonuclease)
Source identifiers: ModelSEED rxn42718
MetaNetX MNXR184764
